MNXR96917: Cortisol transport

Reaction: cortisol (MNXM730404) [side 1] = cortisol (MNXM730404) [side 2]
Mass and charge balanced. Transport between compartments.
Compounds:
- cortisol (MNXM730404; chebi:17650), C21H30O5, charge 0, SMILES C[C@]12CCC(=O)C=C1CC[C@@H]1[C@@H]2[C@@H](O)C[C@@]2(C)[C@H]1CC[C@]2(O)C(=O)CO

The same reaction in each source database:
- BiGG CRTSLt (Cortisol transport): Crtsl c [cytosol] = Crtsl c [extracellular]
- BiGG CRTSLtm (Cortisol intracellular transport): Crtsl c [mitochondrion] = Crtsl c [cytosol]
- BiGG CRTSLtr (Cortisol intracellular transport): Crtsl c [endoplasmic reticulum] = Crtsl c [cytosol]
- BiGG EX_crtsl_e (Cortisol Exchange): Crtsl c [model boundary] = Crtsl c [extracellular]
- VMH CRTSLt: cortisol [extracellular] => cortisol [cytosol]
- VMH CRTSLtm: cortisol [cytosol] => cortisol [mitochondrion]
- VMH CRTSLtr: cortisol [cytosol] => cortisol [endoplasmic reticulum]
